4-hydroxyphenyllactic acid
Homo sapiens, Comparative Toxicogenomics Database, MeSH C001418

Effects on cell and tissue processes:
- [sodium arsenite affects carboxylic acid metabolic process] which results in decreased abundance of 4-hydroxyphenyllactic acid, in Hep G2 Cells (PMID 38734222)
